TEAD4
Organism: Homo sapiens

Complexes listed under this subunit:
FAM181B, TEAD4 [PDB; PDB:6seo]
TEAD4 x2 [PDB; PDB:6q36, PDB:8caa]
TEAD4 x2, HOXB13 x2 [PDB; PDB:5no6]
TEAD4 x2, FAM181A x2 [PDB; PDB:6sen]